AhR activation leading to hepatic steatosis
Adverse outcome pathway 57, AOP-Wiki. Short name: AhR activation to steatosis

Events in order:
1. Molecular initiating event: Activation, AhR [molecular level]
2. Key event: Decrease, Very low-density lipoprotein export capacity [cellular level]
3. Key event: Inhibition, Mitochondrial fatty acid beta-oxidation [molecular level]
4. Key event: Decreased, PCK1 expression (control point for glycolysis/gluconeogenesis pathway) [cellular level]
5. Key event: Up Regulation, CD36 [molecular level]
6. Key event: Up Regulation, LDLR (low density lipoprotein receptor) [molecular level]
7. Key event: Up Regulation, CYP1A1 [molecular level]
8. Key event: Up Regulation, SCD-1 [molecular level]
9. Key event: Accumulation, Triglyceride [cellular level]
10. Key event: Increased, Fatty acid influx [cellular level]
11. Key event: Increased, LDL uptake [cellular level]
12. Key event: Accumulation, Fatty acid [organ level]
13. Adverse outcome: Increase, Liver steatosis [organ level]

Causal links:
- Decrease, Very low-density lipoprotein export capacity -> Increase, Liver steatosis (adjacent, evidence high, quantitative understanding high)
- Inhibition, Mitochondrial fatty acid beta-oxidation -> Accumulation, Fatty acid (adjacent, evidence high, quantitative understanding high)
- Activation, AhR -> Up Regulation, CD36 (adjacent, evidence high, quantitative understanding high)
- Activation, AhR -> Decreased, PCK1 expression (control point for glycolysis/gluconeogenesis pathway) (adjacent, evidence high, quantitative understanding high)
- Activation, AhR -> Up Regulation, LDLR (low density lipoprotein receptor) (adjacent, evidence high)
- Activation, AhR -> Up Regulation, CYP1A1 (adjacent, evidence high)
- Activation, AhR -> Up Regulation, SCD-1 (adjacent, evidence moderate)
- Up Regulation, CD36 -> Increased, Fatty acid influx (adjacent, evidence high)
- Up Regulation, LDLR (low density lipoprotein receptor) -> Increased, LDL uptake (adjacent)
- Up Regulation, SCD-1 -> Accumulation, Triglyceride (adjacent, evidence high)
- Accumulation, Triglyceride -> Increase, Liver steatosis (adjacent, evidence high, quantitative understanding high)
- Increased, Fatty acid influx -> Accumulation, Fatty acid (adjacent)
- Increased, LDL uptake -> Accumulation, Fatty acid (adjacent)
- Accumulation, Fatty acid -> Increase, Liver steatosis (adjacent, evidence high, quantitative understanding high)
- Activation, AhR -> Inhibition, Mitochondrial fatty acid beta-oxidation (non-adjacent, evidence moderate, quantitative understanding moderate)
- Activation, AhR -> Decrease, Very low-density lipoprotein export capacity (non-adjacent)
- Decreased, PCK1 expression (control point for glycolysis/gluconeogenesis pathway) -> Accumulation, Fatty acid (non-adjacent)

Taxa (evidence): mouse (high)

Evidence for chemical initiation (Activation, AhR):
The AHR can be activated by several structurally diverse chemicals, but binds preferentially to planar halogenated aromatic hydrocarbons and polycyclic aromatic hydrocarbons. Dioxin-like compounds (DLCs), which include polychlorinated dibenzo-p-dioxins (PCDDs), polychlorinated dibenzofurans (PCDFs) and certain polychlorinated biphenyls (PCBs), are among the most potent AHR ligands[38]. Only a subset of PCDD, PCDF and PCB congeners has been shown to bind to the AHR and cause toxic effects to those elicited by TCDD. Until recently, TCDD was considered to be the most potent DLC in birds[39]; however, recent reports indicate that 2,3,4,7,8-pentachlorodibenzofuran (PeCDF) is more potent than TCDD in some species of birds.[40][13][41][21][42][43] When screened for their ability to induce aryl hydrocarbon hydroxylase (AHH) activity, dioxins with chlorine atoms at a minimum of three out of the four lateral ring positions, and with at least one non-chlorinated ring position are the most active[44]. Of the dioxin-like PCBs, non-ortho congeners are the most toxicologically active, while mono-ortho PCBs are generally less potent[45][9]. Chlorine substitution at ortho positions increases the energetic costs of assuming the coplanar conformation required for binding to the AHR [45]. Thus, a smaller proportion of mono-ortho PCB molecules are able to bind to the AHR and elicit toxic effects, resulting in reduced potency of these congeners. Other PCB congeners, such as di-ortho substituted PCBs, are very weak AHR agonists and do not likely contribute to dioxin-like effects [9].
- Contrary to studies of birds and mammals, even the most potent mono-ortho PCBs bind to AhRs of fishes with very low affinity, if at all (Abnet et al 1999; Doering et al 2014; 2015; Eisner et al 2016; Van den Berg et al 1998).
The role of the AHR in mediating the toxic effects of planar hydrophobic contaminants has been well studied, however the endogenous role of the AHR is less clear [1]. Some endogenous and natural substances, including prostaglandin PGG2 and the tryptophan derivatives indole-3-carbinol, 6-formylindolo[3,2-b]carbazole (FICZ) and kynurenic acid can bind to and activate the AHR. [6][46][47][48][49] The AHR is thought to have important endogenous roles in reproduction, liver and heart development, cardiovascular function, immune function and cell cycle regulation [50][38][51][52][53][54][46][55][56][57] and activation of the AHR by DLCs may therefore adversely affect these processes.

Regulatory relevance (Increase, Liver steatosis):
Steatosis is a regulatory endpoint and has been used as an endpoint in many US EPA assessments, including IRIS assessments.